Organism: Homo sapiens
Source: PhosphoSitePlus regulatory sites

Modified sites with a known effect (3):
- K10 ubiquitylation: GSGSRLSkELLAEYQ | function: protein degradation | process: cell motility, inhibited | PMID 33082516
- K65 ubiquitylation: ILSLPELkANPFKER | function: protein degradation | process: cell motility, inhibited | PMID 33082516
- S78 phosphorylation: ERICRVFsTSPAKDS | process: carcinogenesis, induced; cell motility, induced | PMID 23503467

Protein: CIB1 (calcium and integrin binding 1)
Protein type: Cell adhesion; Motility/polarity/chemotaxis
UniProt: Q99828
